reductive acetyl coenzyme A pathway (BRENDA pathway; reactions matched in BKMS-react)

1. formate + NAD+ = CO2 + NADH + H+
   enzyme: formate dehydrogenase (EC 1.17.1.9) [Saccharomyces cerevisiae S288C FDH1; Escherichia coli K-12 fdoG; Arabidopsis thaliana FDH1]
   note: natural substrates
   ids: KEGG R00519; MetaCyc 1.2.1.2-RXN; SABIO-RK 939; BRENDA BR29391
2. formate + NADP+ = CO2 + NADPH + H+
   enzyme: formate dehydrogenase (NADP+) (EC 1.17.1.10); formate dehydrogenase (EC 1.17.1.9) [Saccharomyces cerevisiae S288C FDH1; Escherichia coli K-12 fdoG; Arabidopsis thaliana FDH1]
   note: natural substrates
   ids: KEGG R00134; MetaCyc FORMATE-DEHYDROGENASE-NADP+-RXN; BRENDA BR29403
3. ATP + formate + tetrahydrofolate = ADP + phosphate + 10-formyltetrahydrofolate
   enzyme: formate-tetrahydrofolate ligase (EC 6.3.4.3) [Homo sapiens MTHFD1, MTHFD1L; Mus musculus Mthfd1, Mthfd1l; Saccharomyces cerevisiae S288C ADE3, MIS1; Arabidopsis thaliana THFS]
   note: natural substrates
   ids: KEGG R00943; MetaCyc FORMATETHFLIG-RXN; SABIO-RK 51; BRENDA BR140,BS441068
4. formate + an [oxidized hydrogenase] = CO2 + a [reduced hydrogenase]
   enzyme: formate dehydrogenase (hydrogenase) (EC 1.17.98.4) [Escherichia coli K-12 fdhF]
   note: natural substrates, generic
   ids: BRENDA BR49158
5. CO + H2O + 2 oxidized ferredoxin = CO2 + 2 reduced ferredoxin + 2 H+
   enzyme: anaerobic carbon-monoxide dehydrogenase (EC 1.2.7.4)
   note: natural substrates, generic, protein
   ids: KEGG R07157; MetaCyc 1.2.7.4-RXN; BRENDA BR36793
6. 5-methyltetrahydrofolate + oxidized ferredoxin = 5,10-methylenetetrahydrofolate + reduced ferredoxin + 2 H+
   enzyme: methylenetetrahydrofolate reductase [NAD(P)H] (EC 1.5.1.20) [Saccharomyces cerevisiae S288C MET12; Bacillus subtilis subsp. subtilis str. 168 yitJ]; methylenetetrahydrofolate reductase (ferredoxin) (EC 1.5.7.1)
   note: natural substrates, generic, protein
   ids: KEGG R01217; MetaCyc RXN-5061; BRENDA BR48613
7. acetyl-CoA + a [Co(I) corrinoid Fe-S protein] = CO + CoA + a [methyl-Co(III) corrinoid Fe-S protein]
   enzyme: CO-methylating acetyl-CoA synthase (EC 2.3.1.169)
   note: natural substrates, protein
   ids: MetaCyc ACETYLSYNCLTH-RXN; BRENDA BR48047
8. a [methyl-Co(III) corrinoid Fe-S protein] + tetrahydrofolate = a [Co(I) corrinoid Fe-S protein] + 5-methyltetrahydrofolate
   enzyme: 5-methyltetrahydrofolate:corrinoid/iron-sulfur protein Co-methyltransferase (EC 2.1.1.258)
   note: natural substrates, generic, protein
   ids: BRENDA BR50170
9. CO + H2O + electron acceptor = CO2 + reduced electron acceptor
   enzyme: anaerobic carbon-monoxide dehydrogenase (EC 1.2.7.4)
   note: natural substrates, generic
   ids: BRENDA BS370135
10. 5,10-methylenetetrahydrofolate + NADP+ = 5,10-methenyltetrahydrofolate + NADPH + H+
   enzyme: methylenetetrahydrofolate dehydrogenase (NAD+) (EC 1.5.1.15) [Homo sapiens MTHFD2L, MTHFD2; Mus musculus Mthfd2l, Mthfd2; Saccharomyces cerevisiae S288C MTD1]; methylenetetrahydrofolate dehydrogenase (NADP+) (EC 1.5.1.5) [Homo sapiens MTHFD1, MTHFD2L; Mus musculus Mthfd1, Mthfd2l; Saccharomyces cerevisiae S288C ADE3, MIS1; Escherichia coli K-12 folD; Arabidopsis thaliana FOLD1, FOLD2, FOLD3, FOLD4; Bacillus subtilis subsp. subtilis str. 168 folD]
   note: natural substrates
   ids: KEGG R01220; MetaCyc METHYLENETHFDEHYDROG-NADP-RXN; SABIO-RK 73; BRENDA BR36902,BS454753
11. 5,10-methenyltetrahydrofolate + H2O = 10-formyltetrahydrofolate
   enzyme: methenyltetrahydrofolate cyclohydrolase (EC 3.5.4.9) [Homo sapiens MTHFD1, MTHFD2L, MTHFD2; Mus musculus Mthfd1, Mthfd2l, Mthfd2; Saccharomyces cerevisiae S288C ADE3, MIS1; Escherichia coli K-12 folD; Arabidopsis thaliana FOLD1, FOLD2, FOLD3, FOLD4; Bacillus subtilis subsp. subtilis str. 168 folD]
   note: natural substrates
   ids: KEGG R01655; MetaCyc METHENYLTHFCYCLOHYDRO-RXN; SABIO-RK 74; BRENDA BR22746
Gene names in square brackets are Swiss-Prot proteins with that EC number.